Ortholog: tabersonine 16-O-methyltransferase
KEGG ortholog K21895
EC: 2.1.1.94

[Reactions catalysed]
  16-Hydroxytabersonine + S-Adenosyl-L-methionine <=> 16-Methoxytabersonine + S-Adenosyl-L-homocysteine + H+ (R05885)

[Pathways]
  Indole alkaloid biosynthesis (map00901)
  Metabolic pathways (map01100)
  Biosynthesis of secondary metabolites (map01110)

[Modules]
  Vinblastine biosynthesis, geissoschizine => vinblastine (M00965)

[Functional classification]
  Enzymes > 2. Transferases > 2.1  Transferring one-carbon groups > 2.1.1  Methyltransferases > 2.1.1.94  tabersonine 16-O-methyltransferase

[Cross-references]
  GO: 0030766

[References]
  Levac D et al. Application of carborundum abrasion for investigating the leaf epidermis: molecular cloning of Catharanthus roseus 16-hydroxytabersonine-16-O-methyltransferase. Plant J 53:225-36 (2008) doi:10.1111/j.1365-313X.2007.03337.x
